Pathway figure: Anticancer mechanisms of pinocembrin
Paper: Recent Progress on Polyphenols of Malaysian Honey and Their Molecular Mechanism Pathways in Cancer—A Comprehensive Review. Mohd Hayrie Mohd Hatta, et al. Int J Mol Sci. 2026 Apr;27(7). PMC13073754, F12
Possible Homo sapiens genes, matched automatically to the figure's text: MTOR, PTEN, PARP1, BAX, CCNB1

Caption: Anticancer mechanisms of pinocembrin. Pinocembrin suppresses cancer development by inhibiting the growth and spread of cancer cells via upregulation of PTEN, thereby inhibiting the PI3K/AKT/mTOR pathway. Additionally, it prevents TGF-β1-triggered cancer progression by interacting with αvβ3 integrin, thereby activating FAK and p38α. This activation enables p50 and p65 to move into the nucleus, increasing MMP-2 and MMP-9 levels that support cancer growth and metastasis. This figure is reproduced from Elbatreek et al. [176], an open access article published by Elsevier BV, under Creative Commons Attribution license 4.0 (CC BY 4.0)
